MNXR161348: Phospholipid: diacylglycerol acyltransferase (16:1(9Z)/20:5(5Z,8Z,11Z,14Z,17Z)/16:0)

Reaction: 1,2-Diacyl-sn-glycerol(16:1(9Z)/20:5(5Z,8Z,11Z,14Z,17Z)) (MNXM1091529) + 1,2-dihexadecanoyl-sn-glycero-3-phosphoethanolamine (MNXM32178) = Triacylglycerol (16:1(9Z)/20:5(5Z,8Z,11Z,14Z,17Z)/16:0) (MNXM1094202) + 1-hexadecanoyl-sn-glycero-3-phosphoethanolamine (MNXM32511)
Not balanced or not checked.
Compounds:
- 1,2-Diacyl-sn-glycerol(16:1(9Z)/20:5(5Z,8Z,11Z,14Z,17Z)) (MNXM1091529; biggM:12dgr1619Z205n3)
- 1,2-dihexadecanoyl-sn-glycero-3-phosphoethanolamine (MNXM32178; chebi:73005), C37H74NO8P, charge 0, SMILES CCCCCCCCCCCCCCCC(=O)OC[C@H](COP(=O)([O-])OCC[NH3+])OC(=O)CCCCCCCCCCCCCCC
- Triacylglycerol (16:1(9Z)/20:5(5Z,8Z,11Z,14Z,17Z)/16:0) (MNXM1094202; biggM:tag1619Z205n3160)
- 1-hexadecanoyl-sn-glycero-3-phosphoethanolamine (MNXM32511; chebi:73004), C21H44NO7P, charge 0, SMILES CCCCCCCCCCCCCCCC(=O)OC[C@@H](O)COP(=O)([O-])OCC[NH3+]

The same reaction in each source database:
- BiGG PLDAGAT_HDE_EPA_PALM_PE_10_c (Phospholipid: diacylglycerol acyltransferase (16:1(9Z)/20:5(5Z,8Z,11Z,14Z,17Z)/16:0)): 1-Acyl-sn-glycero-3-phosphoethanolamine (n-C16:0) + Triacylglycerol (16:1(9Z)/20:5(5Z,8Z,11Z,14Z,17Z)/16:0) = Phosphatidylethanolamine (dihexadecanoyl, n-C16:0) + 1,2-Diacyl-sn-glycerol(16:1(9Z)/20:5(5Z,8Z,11Z,14Z,17Z))
